Thiazesim hydrochloride (USAN)
KEGG drug D02699
Also called: Altinil (TN)

[Properties]
* Formula: C19H22N2OS. HCl
* Exact mass: 362.1220
* Mol weight: 362.92

[Efficacy]
* Antidepressant

[Cross-references]
* CAS: 3122-01-8
* PubChem: 17396866
* LigandBox: D02699
